Organism: Homo sapiens
Source: DisGeNet, disease

Members (10):
ADORA1, BAD, C3, CASP9, CYCS, HTRA2, ILK, NDRG2, SOD1, SOD2

Category: Transient Ischemic Attack, Vertebrobasilar Circulation